Pathway figure: ROS/NLRP3 signaling pathway participates in sepsis-related immune responses
Paper: Reactive Oxygen Species Interact With NLRP3 Inflammasomes and Are Involved in the Inflammation of Sepsis: From Mechanism to Treatment of Progression. Shuai Zhao, et al. Front Physiol. 2020;11:571810. PMC7723971, F1
Text mining of the figure suggests these Homo sapiens genes: NLRP3, TLR4, IL1B

Caption: The ROS/NLRP3 signaling pathway participates in sepsis-related immune responses. The sepsis associated oxidative stress induces ROS generation via oxidation of mitochondria. PAMPs/DAMPs trigger P2X7 activation and promote Ca2+ influx and K+ efflux. Increased Ca2+ influx (calcium overload) and ROS destroy the stability of mitochondria, triggering mtDNA and cytochrome C accumulation within the cytoplasm, to assemble NLRP3 inflammasomes and induce apoptosis. LPS activates TLR4/NF-κB signaling to express pro-IL-1β and pro-IL-18. Activated caspase-1 then cleaves pro-IL-lβ and pro-IL-18 into their mature forms to increase the inflammatory response. In addition, NLRP3 inflammasomes depend on caspase-1 to mediate immune cell apoptosis. During the whole process, autophagy is activated by ROS to clear mtDNA, and to partially reduce NLRP3 inflammasome activation. ROS, reactive oxygen species; NLRP3, NOD-, LRR-, and pyrin domain-containing protein 3; TLR4, toll-like receptor 4; LPS, lipopolysaccharides; PAMPs/DAMPs, pathogen-associated molecular patterns and damage-associated molecular patterns; mtDNA, mitochondrial DNA.
